A compound

## Reactions
Protein-L-arginine + 2-Oxoglutarate + Oxygen <=> this compound + Succinate + CO2 (R12645, EC 1.14.11.73)

This compound is [Protein]-(3R)-3-hydroxy-L-arginine.
KEGG compound C22296
